Curated chemical-gene interactions, Comparative Toxicogenomics Database (part 14 of 24)
Organism: Homo sapiens

- [NOG protein co-treated with the compound co-treated with dorsomorphin co-treated with 4-(5-benzo(1,3)dioxol-5-yl-4-pyridin-2-yl-1H-imidazol-2-yl)benzamide] results in increased expression of MT1G mRNA (PMID 27188386)
- [NOG protein co-treated with the compound co-treated with dorsomorphin co-treated with 4-(5-benzo(1,3)dioxol-5-yl-4-pyridin-2-yl-1H-imidazol-2-yl)benzamide] results in increased expression of MT1H mRNA (PMID 27188386)
- [NOG protein co-treated with the compound co-treated with dorsomorphin co-treated with 4-(5-benzo(1,3)dioxol-5-yl-4-pyridin-2-yl-1H-imidazol-2-yl)benzamide] results in increased expression of MT1HL1 mRNA (PMID 27188386)
- [NOG protein co-treated with the compound co-treated with dorsomorphin co-treated with 4-(5-benzo(1,3)dioxol-5-yl-4-pyridin-2-yl-1H-imidazol-2-yl)benzamide] results in decreased expression of MT1M mRNA (PMID 27188386)
- [NOG protein co-treated with the compound co-treated with dorsomorphin co-treated with 4-(5-benzo(1,3)dioxol-5-yl-4-pyridin-2-yl-1H-imidazol-2-yl)benzamide] results in increased expression of MT1X mRNA (PMID 27188386)
- [NOG protein co-treated with the compound co-treated with dorsomorphin co-treated with 4-(5-benzo(1,3)dioxol-5-yl-4-pyridin-2-yl-1H-imidazol-2-yl)benzamide] results in increased expression of MT2A mRNA (PMID 27188386)
- [NOG protein co-treated with the compound co-treated with dorsomorphin co-treated with 4-(5-benzo(1,3)dioxol-5-yl-4-pyridin-2-yl-1H-imidazol-2-yl)benzamide] results in decreased expression of MTA3 mRNA (PMID 27188386)
- [NOG protein co-treated with the compound co-treated with dorsomorphin co-treated with 4-(5-benzo(1,3)dioxol-5-yl-4-pyridin-2-yl-1H-imidazol-2-yl)benzamide] results in decreased expression of MTBP mRNA (PMID 27188386)
- [NOG protein co-treated with the compound co-treated with dorsomorphin co-treated with 4-(5-benzo(1,3)dioxol-5-yl-4-pyridin-2-yl-1H-imidazol-2-yl)benzamide] results in increased expression of MTDH mRNA (PMID 27188386)
- [NOG protein co-treated with the compound co-treated with dorsomorphin co-treated with 4-(5-benzo(1,3)dioxol-5-yl-4-pyridin-2-yl-1H-imidazol-2-yl)benzamide] results in decreased expression of MTF2 mRNA (PMID 27188386)
- [NOG protein co-treated with the compound co-treated with dorsomorphin co-treated with 4-(5-benzo(1,3)dioxol-5-yl-4-pyridin-2-yl-1H-imidazol-2-yl)benzamide] results in increased expression of MTHFD2L mRNA (PMID 27188386)
- [NOG protein co-treated with the compound co-treated with dorsomorphin co-treated with 4-(5-benzo(1,3)dioxol-5-yl-4-pyridin-2-yl-1H-imidazol-2-yl)benzamide] results in increased expression of MTMR11 mRNA (PMID 27188386)
- [NOG protein co-treated with the compound co-treated with dorsomorphin co-treated with 4-(5-benzo(1,3)dioxol-5-yl-4-pyridin-2-yl-1H-imidazol-2-yl)benzamide] results in decreased expression of MTPAP mRNA (PMID 27188386)
- [NOG protein co-treated with the compound co-treated with dorsomorphin co-treated with 4-(5-benzo(1,3)dioxol-5-yl-4-pyridin-2-yl-1H-imidazol-2-yl)benzamide] results in decreased expression of MUC1 mRNA (PMID 27188386)
- [NOG protein co-treated with the compound co-treated with dorsomorphin co-treated with 4-(5-benzo(1,3)dioxol-5-yl-4-pyridin-2-yl-1H-imidazol-2-yl)benzamide] results in increased expression of MUC15 mRNA (PMID 27188386)
- [NOG protein co-treated with the compound co-treated with dorsomorphin co-treated with 4-(5-benzo(1,3)dioxol-5-yl-4-pyridin-2-yl-1H-imidazol-2-yl)benzamide] results in increased expression of MUC19 mRNA (PMID 27188386)
- [NOG protein co-treated with the compound co-treated with dorsomorphin co-treated with 4-(5-benzo(1,3)dioxol-5-yl-4-pyridin-2-yl-1H-imidazol-2-yl)benzamide] results in increased expression of MUSTN1 mRNA (PMID 27188386)
- [NOG protein co-treated with the compound co-treated with dorsomorphin co-treated with 4-(5-benzo(1,3)dioxol-5-yl-4-pyridin-2-yl-1H-imidazol-2-yl)benzamide] results in decreased expression of MUTYH mRNA (PMID 27188386)
- [NOG protein co-treated with the compound co-treated with dorsomorphin co-treated with 4-(5-benzo(1,3)dioxol-5-yl-4-pyridin-2-yl-1H-imidazol-2-yl)benzamide] results in decreased expression of MVB12A mRNA (PMID 27188386)
- [NOG protein co-treated with the compound co-treated with dorsomorphin co-treated with 4-(5-benzo(1,3)dioxol-5-yl-4-pyridin-2-yl-1H-imidazol-2-yl)benzamide] results in increased expression of MXD1 mRNA (PMID 27188386)
- [NOG protein co-treated with the compound co-treated with dorsomorphin co-treated with 4-(5-benzo(1,3)dioxol-5-yl-4-pyridin-2-yl-1H-imidazol-2-yl)benzamide] results in increased expression of MXRA5 mRNA (PMID 27188386)
- [NOG protein co-treated with the compound co-treated with dorsomorphin co-treated with 4-(5-benzo(1,3)dioxol-5-yl-4-pyridin-2-yl-1H-imidazol-2-yl)benzamide] results in decreased expression of MYB mRNA (PMID 27188386)
- [NOG protein co-treated with the compound co-treated with dorsomorphin co-treated with 4-(5-benzo(1,3)dioxol-5-yl-4-pyridin-2-yl-1H-imidazol-2-yl)benzamide] results in decreased expression of MYBL1 mRNA (PMID 27188386)
- [NOG protein co-treated with the compound co-treated with dorsomorphin co-treated with 4-(5-benzo(1,3)dioxol-5-yl-4-pyridin-2-yl-1H-imidazol-2-yl)benzamide] results in decreased expression of MYCL mRNA (PMID 27188386)
- [NOG protein co-treated with the compound co-treated with dorsomorphin co-treated with 4-(5-benzo(1,3)dioxol-5-yl-4-pyridin-2-yl-1H-imidazol-2-yl)benzamide] results in increased expression of MYCT1 mRNA (PMID 27188386)
- [NOG protein co-treated with the compound co-treated with dorsomorphin co-treated with 4-(5-benzo(1,3)dioxol-5-yl-4-pyridin-2-yl-1H-imidazol-2-yl)benzamide] results in decreased expression of MYEF2 mRNA (PMID 27188386)
- [NOG protein co-treated with the compound co-treated with dorsomorphin co-treated with 4-(5-benzo(1,3)dioxol-5-yl-4-pyridin-2-yl-1H-imidazol-2-yl)benzamide] results in increased expression of MYL12B mRNA (PMID 27188386)
- [NOG protein co-treated with the compound co-treated with dorsomorphin co-treated with 4-(5-benzo(1,3)dioxol-5-yl-4-pyridin-2-yl-1H-imidazol-2-yl)benzamide] results in increased expression of MYL7 mRNA (PMID 27188386)
- [NOG protein co-treated with the compound co-treated with dorsomorphin co-treated with 4-(5-benzo(1,3)dioxol-5-yl-4-pyridin-2-yl-1H-imidazol-2-yl)benzamide] results in increased expression of MYL9 mRNA (PMID 27188386)
- [NOG protein co-treated with the compound co-treated with dorsomorphin co-treated with 4-(5-benzo(1,3)dioxol-5-yl-4-pyridin-2-yl-1H-imidazol-2-yl)benzamide] results in decreased expression of MYLK mRNA (PMID 27188386)
- [NOG protein co-treated with the compound co-treated with dorsomorphin co-treated with 4-(5-benzo(1,3)dioxol-5-yl-4-pyridin-2-yl-1H-imidazol-2-yl)benzamide] results in increased expression of MYLK3 mRNA (PMID 27188386)
- [NOG protein co-treated with the compound co-treated with dorsomorphin co-treated with 4-(5-benzo(1,3)dioxol-5-yl-4-pyridin-2-yl-1H-imidazol-2-yl)benzamide] results in increased expression of MYO10 mRNA (PMID 27188386)
- [NOG protein co-treated with the compound co-treated with dorsomorphin co-treated with 4-(5-benzo(1,3)dioxol-5-yl-4-pyridin-2-yl-1H-imidazol-2-yl)benzamide] results in increased expression of MYO1D mRNA (PMID 27188386)
- [NOG protein co-treated with the compound co-treated with dorsomorphin co-treated with 4-(5-benzo(1,3)dioxol-5-yl-4-pyridin-2-yl-1H-imidazol-2-yl)benzamide] results in decreased expression of MYO3B mRNA (PMID 27188386)
- [NOG protein co-treated with the compound co-treated with dorsomorphin co-treated with 4-(5-benzo(1,3)dioxol-5-yl-4-pyridin-2-yl-1H-imidazol-2-yl)benzamide] results in increased expression of MYO5C mRNA (PMID 27188386)
- [NOG protein co-treated with the compound co-treated with dorsomorphin co-treated with 4-(5-benzo(1,3)dioxol-5-yl-4-pyridin-2-yl-1H-imidazol-2-yl)benzamide] results in increased expression of MYOCD mRNA (PMID 27188386)
- [NOG protein co-treated with the compound co-treated with dorsomorphin co-treated with 4-(5-benzo(1,3)dioxol-5-yl-4-pyridin-2-yl-1H-imidazol-2-yl)benzamide] results in increased expression of MYOF mRNA (PMID 27188386)
- [NOG protein co-treated with the compound co-treated with dorsomorphin co-treated with 4-(5-benzo(1,3)dioxol-5-yl-4-pyridin-2-yl-1H-imidazol-2-yl)benzamide] results in decreased expression of MYOZ1 mRNA (PMID 27188386)
- [NOG protein co-treated with the compound co-treated with dorsomorphin co-treated with 4-(5-benzo(1,3)dioxol-5-yl-4-pyridin-2-yl-1H-imidazol-2-yl)benzamide] results in increased expression of MYRFL mRNA (PMID 27188386)
- [NOG protein co-treated with the compound co-treated with dorsomorphin co-treated with 4-(5-benzo(1,3)dioxol-5-yl-4-pyridin-2-yl-1H-imidazol-2-yl)benzamide] results in decreased expression of MYT1 mRNA (PMID 27188386)
- [NOG protein co-treated with the compound co-treated with dorsomorphin co-treated with 4-(5-benzo(1,3)dioxol-5-yl-4-pyridin-2-yl-1H-imidazol-2-yl)benzamide] results in increased expression of N4BP2L2 mRNA (PMID 27188386)
- [NOG protein co-treated with the compound co-treated with dorsomorphin co-treated with 4-(5-benzo(1,3)dioxol-5-yl-4-pyridin-2-yl-1H-imidazol-2-yl)benzamide] results in decreased expression of NAA80 mRNA (PMID 27188386)
- [NOG protein co-treated with the compound co-treated with dorsomorphin co-treated with 4-(5-benzo(1,3)dioxol-5-yl-4-pyridin-2-yl-1H-imidazol-2-yl)benzamide] results in increased expression of NABP1 mRNA (PMID 27188386)
- [NOG protein co-treated with the compound co-treated with dorsomorphin co-treated with 4-(5-benzo(1,3)dioxol-5-yl-4-pyridin-2-yl-1H-imidazol-2-yl)benzamide] results in increased expression of NADSYN1 mRNA (PMID 27188386)
- [NOG protein co-treated with the compound co-treated with dorsomorphin co-treated with 4-(5-benzo(1,3)dioxol-5-yl-4-pyridin-2-yl-1H-imidazol-2-yl)benzamide] results in increased expression of NAGK mRNA (PMID 27188386)
- [NOG protein co-treated with the compound co-treated with dorsomorphin co-treated with 4-(5-benzo(1,3)dioxol-5-yl-4-pyridin-2-yl-1H-imidazol-2-yl)benzamide] results in decreased expression of NALF1 mRNA (PMID 27188386)
- [NOG protein co-treated with the compound co-treated with dorsomorphin co-treated with 4-(5-benzo(1,3)dioxol-5-yl-4-pyridin-2-yl-1H-imidazol-2-yl)benzamide] results in decreased expression of NALF2 mRNA (PMID 27188386)
- [NOG protein co-treated with the compound co-treated with dorsomorphin co-treated with 4-(5-benzo(1,3)dioxol-5-yl-4-pyridin-2-yl-1H-imidazol-2-yl)benzamide] results in decreased expression of NASP mRNA (PMID 27188386)
- [NOG protein co-treated with the compound co-treated with dorsomorphin co-treated with 4-(5-benzo(1,3)dioxol-5-yl-4-pyridin-2-yl-1H-imidazol-2-yl)benzamide] results in increased expression of NAT1 mRNA (PMID 27188386)
- [NOG protein co-treated with the compound co-treated with dorsomorphin co-treated with 4-(5-benzo(1,3)dioxol-5-yl-4-pyridin-2-yl-1H-imidazol-2-yl)benzamide] results in decreased expression of NAT8L mRNA (PMID 27188386)
- [NOG protein co-treated with the compound co-treated with dorsomorphin co-treated with 4-(5-benzo(1,3)dioxol-5-yl-4-pyridin-2-yl-1H-imidazol-2-yl)benzamide] results in decreased expression of NAV1 mRNA (PMID 27188386)
- [NOG protein co-treated with the compound co-treated with dorsomorphin co-treated with 4-(5-benzo(1,3)dioxol-5-yl-4-pyridin-2-yl-1H-imidazol-2-yl)benzamide] results in increased expression of NAV2 mRNA (PMID 27188386)
- [NOG protein co-treated with the compound co-treated with dorsomorphin co-treated with 4-(5-benzo(1,3)dioxol-5-yl-4-pyridin-2-yl-1H-imidazol-2-yl)benzamide] results in decreased expression of NBDY mRNA (PMID 27188386)
- [NOG protein co-treated with the compound co-treated with dorsomorphin co-treated with 4-(5-benzo(1,3)dioxol-5-yl-4-pyridin-2-yl-1H-imidazol-2-yl)benzamide] results in decreased expression of NBPF1 mRNA (PMID 27188386)
- [NOG protein co-treated with the compound co-treated with dorsomorphin co-treated with 4-(5-benzo(1,3)dioxol-5-yl-4-pyridin-2-yl-1H-imidazol-2-yl)benzamide] results in increased expression of NBPF10 mRNA (PMID 27188386)
- [NOG protein co-treated with the compound co-treated with dorsomorphin co-treated with 4-(5-benzo(1,3)dioxol-5-yl-4-pyridin-2-yl-1H-imidazol-2-yl)benzamide] results in decreased expression of NCALD mRNA (PMID 27188386)
- [NOG protein co-treated with the compound co-treated with dorsomorphin co-treated with 4-(5-benzo(1,3)dioxol-5-yl-4-pyridin-2-yl-1H-imidazol-2-yl)benzamide] results in decreased expression of NCAN mRNA (PMID 27188386)
- [NOG protein co-treated with the compound co-treated with dorsomorphin co-treated with 4-(5-benzo(1,3)dioxol-5-yl-4-pyridin-2-yl-1H-imidazol-2-yl)benzamide] results in decreased expression of NCAPD2 mRNA (PMID 27188386)
- [NOG protein co-treated with the compound co-treated with dorsomorphin co-treated with 4-(5-benzo(1,3)dioxol-5-yl-4-pyridin-2-yl-1H-imidazol-2-yl)benzamide] results in decreased expression of NCAPH mRNA (PMID 27188386)
- [NOG protein co-treated with the compound co-treated with dorsomorphin co-treated with 4-(5-benzo(1,3)dioxol-5-yl-4-pyridin-2-yl-1H-imidazol-2-yl)benzamide] results in increased expression of NCLN mRNA (PMID 27188386)
- [NOG protein co-treated with the compound co-treated with dorsomorphin co-treated with 4-(5-benzo(1,3)dioxol-5-yl-4-pyridin-2-yl-1H-imidazol-2-yl)benzamide] results in decreased expression of NCOA3 mRNA (PMID 27188386)
- [NOG protein co-treated with the compound co-treated with dorsomorphin co-treated with 4-(5-benzo(1,3)dioxol-5-yl-4-pyridin-2-yl-1H-imidazol-2-yl)benzamide] results in decreased expression of NCOA7 mRNA (PMID 27188386)
- [NOG protein co-treated with the compound co-treated with dorsomorphin co-treated with 4-(5-benzo(1,3)dioxol-5-yl-4-pyridin-2-yl-1H-imidazol-2-yl)benzamide] results in decreased expression of NDE1 mRNA (PMID 27188386)
- [NOG protein co-treated with the compound co-treated with dorsomorphin co-treated with 4-(5-benzo(1,3)dioxol-5-yl-4-pyridin-2-yl-1H-imidazol-2-yl)benzamide] results in increased expression of NDFIP1 mRNA (PMID 27188386)
- [NOG protein co-treated with the compound co-treated with dorsomorphin co-treated with 4-(5-benzo(1,3)dioxol-5-yl-4-pyridin-2-yl-1H-imidazol-2-yl)benzamide] results in increased expression of NDFIP2 mRNA (PMID 27188386)
- [NOG protein co-treated with the compound co-treated with dorsomorphin co-treated with 4-(5-benzo(1,3)dioxol-5-yl-4-pyridin-2-yl-1H-imidazol-2-yl)benzamide] results in decreased expression of NDP mRNA (PMID 27188386)
- [NOG protein co-treated with the compound co-treated with dorsomorphin co-treated with 4-(5-benzo(1,3)dioxol-5-yl-4-pyridin-2-yl-1H-imidazol-2-yl)benzamide] results in increased expression of NDRG1 mRNA (PMID 27188386)
- [NOG protein co-treated with the compound co-treated with dorsomorphin co-treated with 4-(5-benzo(1,3)dioxol-5-yl-4-pyridin-2-yl-1H-imidazol-2-yl)benzamide] results in increased expression of NDST4 mRNA (PMID 27188386)
- [NOG protein co-treated with the compound co-treated with dorsomorphin co-treated with 4-(5-benzo(1,3)dioxol-5-yl-4-pyridin-2-yl-1H-imidazol-2-yl)benzamide] results in increased expression of NDUFAF8 mRNA (PMID 27188386)
- [NOG protein co-treated with the compound co-treated with dorsomorphin co-treated with 4-(5-benzo(1,3)dioxol-5-yl-4-pyridin-2-yl-1H-imidazol-2-yl)benzamide] results in decreased expression of NDUFB1 mRNA (PMID 27188386)
- [NOG protein co-treated with the compound co-treated with dorsomorphin co-treated with 4-(5-benzo(1,3)dioxol-5-yl-4-pyridin-2-yl-1H-imidazol-2-yl)benzamide] results in increased expression of NEAT1 mRNA (PMID 27188386)
- [NOG protein co-treated with the compound co-treated with dorsomorphin co-treated with 4-(5-benzo(1,3)dioxol-5-yl-4-pyridin-2-yl-1H-imidazol-2-yl)benzamide] results in increased expression of NECTIN4 mRNA (PMID 27188386)
- [NOG protein co-treated with the compound co-treated with dorsomorphin co-treated with 4-(5-benzo(1,3)dioxol-5-yl-4-pyridin-2-yl-1H-imidazol-2-yl)benzamide] results in increased expression of NEDD4 mRNA (PMID 27188386)
- [NOG protein co-treated with the compound co-treated with dorsomorphin co-treated with 4-(5-benzo(1,3)dioxol-5-yl-4-pyridin-2-yl-1H-imidazol-2-yl)benzamide] results in increased expression of NEDD4L mRNA (PMID 27188386)
- [NOG protein co-treated with the compound co-treated with dorsomorphin co-treated with 4-(5-benzo(1,3)dioxol-5-yl-4-pyridin-2-yl-1H-imidazol-2-yl)benzamide] results in increased expression of NEDD9 mRNA (PMID 27188386)
- [NOG protein co-treated with the compound co-treated with dorsomorphin co-treated with 4-(5-benzo(1,3)dioxol-5-yl-4-pyridin-2-yl-1H-imidazol-2-yl)benzamide] results in decreased expression of NEFH mRNA (PMID 27188386)
- [NOG protein co-treated with the compound co-treated with dorsomorphin co-treated with 4-(5-benzo(1,3)dioxol-5-yl-4-pyridin-2-yl-1H-imidazol-2-yl)benzamide] results in increased expression of NEFL mRNA (PMID 27188386)
- [NOG protein co-treated with the compound co-treated with dorsomorphin co-treated with 4-(5-benzo(1,3)dioxol-5-yl-4-pyridin-2-yl-1H-imidazol-2-yl)benzamide] results in increased expression of NEFM mRNA (PMID 27188386)
- [NOG protein co-treated with the compound co-treated with dorsomorphin co-treated with 4-(5-benzo(1,3)dioxol-5-yl-4-pyridin-2-yl-1H-imidazol-2-yl)benzamide] results in decreased expression of NEGR1 mRNA (PMID 27188386)
- [NOG protein co-treated with the compound co-treated with dorsomorphin co-treated with 4-(5-benzo(1,3)dioxol-5-yl-4-pyridin-2-yl-1H-imidazol-2-yl)benzamide] results in decreased expression of NEIL2 mRNA (PMID 27188386)
- [NOG protein co-treated with the compound co-treated with dorsomorphin co-treated with 4-(5-benzo(1,3)dioxol-5-yl-4-pyridin-2-yl-1H-imidazol-2-yl)benzamide] results in decreased expression of NEK2 mRNA (PMID 27188386)
- [NOG protein co-treated with the compound co-treated with dorsomorphin co-treated with 4-(5-benzo(1,3)dioxol-5-yl-4-pyridin-2-yl-1H-imidazol-2-yl)benzamide] results in increased expression of NEK6 mRNA (PMID 27188386)
- [NOG protein co-treated with the compound co-treated with dorsomorphin co-treated with 4-(5-benzo(1,3)dioxol-5-yl-4-pyridin-2-yl-1H-imidazol-2-yl)benzamide] results in decreased expression of NELL2 mRNA (PMID 27188386)
- [NOG protein co-treated with the compound co-treated with dorsomorphin co-treated with 4-(5-benzo(1,3)dioxol-5-yl-4-pyridin-2-yl-1H-imidazol-2-yl)benzamide] results in increased expression of NETO1 mRNA (PMID 27188386)
- [NOG protein co-treated with the compound co-treated with dorsomorphin co-treated with 4-(5-benzo(1,3)dioxol-5-yl-4-pyridin-2-yl-1H-imidazol-2-yl)benzamide] results in decreased expression of NEURL1B mRNA (PMID 27188386)
- [NOG protein co-treated with the compound co-treated with dorsomorphin co-treated with 4-(5-benzo(1,3)dioxol-5-yl-4-pyridin-2-yl-1H-imidazol-2-yl)benzamide] results in decreased expression of NEXMIF mRNA (PMID 27188386)
- [NOG protein co-treated with the compound co-treated with dorsomorphin co-treated with 4-(5-benzo(1,3)dioxol-5-yl-4-pyridin-2-yl-1H-imidazol-2-yl)benzamide] results in increased expression of NEXN mRNA (PMID 27188386)
- [NOG protein co-treated with the compound co-treated with dorsomorphin co-treated with 4-(5-benzo(1,3)dioxol-5-yl-4-pyridin-2-yl-1H-imidazol-2-yl)benzamide] results in decreased expression of NF1 mRNA (PMID 27188386)
- [NOG protein co-treated with the compound co-treated with dorsomorphin co-treated with 4-(5-benzo(1,3)dioxol-5-yl-4-pyridin-2-yl-1H-imidazol-2-yl)benzamide] results in decreased expression of NFASC mRNA (PMID 27188386)
- [NOG protein co-treated with the compound co-treated with dorsomorphin co-treated with 4-(5-benzo(1,3)dioxol-5-yl-4-pyridin-2-yl-1H-imidazol-2-yl)benzamide] results in increased expression of NFAT5 mRNA (PMID 27188386)
- [NOG protein co-treated with the compound co-treated with dorsomorphin co-treated with 4-(5-benzo(1,3)dioxol-5-yl-4-pyridin-2-yl-1H-imidazol-2-yl)benzamide] results in decreased expression of NFATC4 mRNA (PMID 27188386)
- [NOG protein co-treated with the compound co-treated with dorsomorphin co-treated with 4-(5-benzo(1,3)dioxol-5-yl-4-pyridin-2-yl-1H-imidazol-2-yl)benzamide] results in increased expression of NFE2L2 mRNA (PMID 27188386)
- [NOG protein co-treated with the compound co-treated with dorsomorphin co-treated with 4-(5-benzo(1,3)dioxol-5-yl-4-pyridin-2-yl-1H-imidazol-2-yl)benzamide] results in increased expression of NFE2L3 mRNA (PMID 27188386)
- [NOG protein co-treated with the compound co-treated with dorsomorphin co-treated with 4-(5-benzo(1,3)dioxol-5-yl-4-pyridin-2-yl-1H-imidazol-2-yl)benzamide] results in increased expression of NFIB mRNA (PMID 27188386)
- [NOG protein co-treated with the compound co-treated with dorsomorphin co-treated with 4-(5-benzo(1,3)dioxol-5-yl-4-pyridin-2-yl-1H-imidazol-2-yl)benzamide] results in decreased expression of NFIC mRNA (PMID 27188386)
- [NOG protein co-treated with the compound co-treated with dorsomorphin co-treated with 4-(5-benzo(1,3)dioxol-5-yl-4-pyridin-2-yl-1H-imidazol-2-yl)benzamide] results in increased expression of NFKBIZ mRNA (PMID 27188386)
- [NOG protein co-treated with the compound co-treated with dorsomorphin co-treated with 4-(5-benzo(1,3)dioxol-5-yl-4-pyridin-2-yl-1H-imidazol-2-yl)benzamide] results in decreased expression of NFYB mRNA (PMID 27188386)
- [NOG protein co-treated with the compound co-treated with dorsomorphin co-treated with 4-(5-benzo(1,3)dioxol-5-yl-4-pyridin-2-yl-1H-imidazol-2-yl)benzamide] results in increased expression of NGEF mRNA (PMID 27188386)
- [NOG protein co-treated with the compound co-treated with dorsomorphin co-treated with 4-(5-benzo(1,3)dioxol-5-yl-4-pyridin-2-yl-1H-imidazol-2-yl)benzamide] results in increased expression of NHSL1 mRNA (PMID 27188386)
- [NOG protein co-treated with the compound co-treated with dorsomorphin co-treated with 4-(5-benzo(1,3)dioxol-5-yl-4-pyridin-2-yl-1H-imidazol-2-yl)benzamide] results in increased expression of NIBAN1 mRNA (PMID 27188386)
- [NOG protein co-treated with the compound co-treated with dorsomorphin co-treated with 4-(5-benzo(1,3)dioxol-5-yl-4-pyridin-2-yl-1H-imidazol-2-yl)benzamide] results in increased expression of NIBAN2 mRNA (PMID 27188386)
- [NOG protein co-treated with the compound co-treated with dorsomorphin co-treated with 4-(5-benzo(1,3)dioxol-5-yl-4-pyridin-2-yl-1H-imidazol-2-yl)benzamide] results in decreased expression of NIFK-AS1 mRNA (PMID 27188386)
- [NOG protein co-treated with the compound co-treated with dorsomorphin co-treated with 4-(5-benzo(1,3)dioxol-5-yl-4-pyridin-2-yl-1H-imidazol-2-yl)benzamide] results in increased expression of NIPAL1 mRNA (PMID 27188386)
- [NOG protein co-treated with the compound co-treated with dorsomorphin co-treated with 4-(5-benzo(1,3)dioxol-5-yl-4-pyridin-2-yl-1H-imidazol-2-yl)benzamide] results in increased expression of NIPAL2 mRNA (PMID 27188386)
- [NOG protein co-treated with the compound co-treated with dorsomorphin co-treated with 4-(5-benzo(1,3)dioxol-5-yl-4-pyridin-2-yl-1H-imidazol-2-yl)benzamide] results in decreased expression of NKAIN1 mRNA (PMID 27188386)
- [NOG protein co-treated with the compound co-treated with dorsomorphin co-treated with 4-(5-benzo(1,3)dioxol-5-yl-4-pyridin-2-yl-1H-imidazol-2-yl)benzamide] results in decreased expression of NKAIN3 mRNA (PMID 27188386)
- [NOG protein co-treated with the compound co-treated with dorsomorphin co-treated with 4-(5-benzo(1,3)dioxol-5-yl-4-pyridin-2-yl-1H-imidazol-2-yl)benzamide] results in decreased expression of NKAPD1 mRNA (PMID 27188386)
- [NOG protein co-treated with the compound co-treated with dorsomorphin co-treated with 4-(5-benzo(1,3)dioxol-5-yl-4-pyridin-2-yl-1H-imidazol-2-yl)benzamide] results in decreased expression of NLGN1 mRNA (PMID 27188386)
- [NOG protein co-treated with the compound co-treated with dorsomorphin co-treated with 4-(5-benzo(1,3)dioxol-5-yl-4-pyridin-2-yl-1H-imidazol-2-yl)benzamide] results in decreased expression of NLGN3 mRNA (PMID 27188386)
- [NOG protein co-treated with the compound co-treated with dorsomorphin co-treated with 4-(5-benzo(1,3)dioxol-5-yl-4-pyridin-2-yl-1H-imidazol-2-yl)benzamide] results in decreased expression of NLRX1 mRNA (PMID 27188386)
- [NOG protein co-treated with the compound co-treated with dorsomorphin co-treated with 4-(5-benzo(1,3)dioxol-5-yl-4-pyridin-2-yl-1H-imidazol-2-yl)benzamide] results in increased expression of NME1 mRNA (PMID 27188386)
- [NOG protein co-treated with the compound co-treated with dorsomorphin co-treated with 4-(5-benzo(1,3)dioxol-5-yl-4-pyridin-2-yl-1H-imidazol-2-yl)benzamide] results in decreased expression of NME4 mRNA (PMID 27188386)
- [NOG protein co-treated with the compound co-treated with dorsomorphin co-treated with 4-(5-benzo(1,3)dioxol-5-yl-4-pyridin-2-yl-1H-imidazol-2-yl)benzamide] results in increased expression of NME8 mRNA (PMID 27188386)
- [NOG protein co-treated with the compound co-treated with dorsomorphin co-treated with 4-(5-benzo(1,3)dioxol-5-yl-4-pyridin-2-yl-1H-imidazol-2-yl)benzamide] results in increased expression of NMI mRNA (PMID 27188386)
- [NOG protein co-treated with the compound co-treated with dorsomorphin co-treated with 4-(5-benzo(1,3)dioxol-5-yl-4-pyridin-2-yl-1H-imidazol-2-yl)benzamide] results in increased expression of NMRK1 mRNA (PMID 27188386)
- [NOG protein co-treated with the compound co-treated with dorsomorphin co-treated with 4-(5-benzo(1,3)dioxol-5-yl-4-pyridin-2-yl-1H-imidazol-2-yl)benzamide] results in increased expression of NNMT mRNA (PMID 27188386)
- [NOG protein co-treated with the compound co-treated with dorsomorphin co-treated with 4-(5-benzo(1,3)dioxol-5-yl-4-pyridin-2-yl-1H-imidazol-2-yl)benzamide] results in increased expression of NOCT mRNA (PMID 27188386)
- [NOG protein co-treated with the compound co-treated with dorsomorphin co-treated with 4-(5-benzo(1,3)dioxol-5-yl-4-pyridin-2-yl-1H-imidazol-2-yl)benzamide] affects the expression of SHC3 mRNA (PMID 27188386)
- [NOG protein co-treated with the compound co-treated with dorsomorphin co-treated with 4-(5-benzo(1,3)dioxol-5-yl-4-pyridin-2-yl-1H-imidazol-2-yl)benzamide] results in decreased expression of NOS1 mRNA (PMID 27188386)
- [NOG protein co-treated with the compound co-treated with dorsomorphin co-treated with 4-(5-benzo(1,3)dioxol-5-yl-4-pyridin-2-yl-1H-imidazol-2-yl)benzamide] results in decreased expression of NPAS4 mRNA (PMID 27188386)
- [NOG protein co-treated with the compound co-treated with dorsomorphin co-treated with 4-(5-benzo(1,3)dioxol-5-yl-4-pyridin-2-yl-1H-imidazol-2-yl)benzamide] results in decreased expression of NPRL3 mRNA (PMID 27188386)
- [NOG protein co-treated with the compound co-treated with dorsomorphin co-treated with 4-(5-benzo(1,3)dioxol-5-yl-4-pyridin-2-yl-1H-imidazol-2-yl)benzamide] results in decreased expression of NPTX1 mRNA (PMID 27188386)
- [NOG protein co-treated with the compound co-treated with dorsomorphin co-treated with 4-(5-benzo(1,3)dioxol-5-yl-4-pyridin-2-yl-1H-imidazol-2-yl)benzamide] results in decreased expression of NPTX2 mRNA (PMID 27188386)
- [NOG protein co-treated with the compound co-treated with dorsomorphin co-treated with 4-(5-benzo(1,3)dioxol-5-yl-4-pyridin-2-yl-1H-imidazol-2-yl)benzamide] results in decreased expression of NPTXR mRNA (PMID 27188386)
- [NOG protein co-treated with the compound co-treated with dorsomorphin co-treated with 4-(5-benzo(1,3)dioxol-5-yl-4-pyridin-2-yl-1H-imidazol-2-yl)benzamide] results in decreased expression of NPY1R mRNA (PMID 27188386)
- [NOG protein co-treated with the compound co-treated with dorsomorphin co-treated with 4-(5-benzo(1,3)dioxol-5-yl-4-pyridin-2-yl-1H-imidazol-2-yl)benzamide] results in decreased expression of NPY2R mRNA (PMID 27188386)
- [NOG protein co-treated with the compound co-treated with dorsomorphin co-treated with 4-(5-benzo(1,3)dioxol-5-yl-4-pyridin-2-yl-1H-imidazol-2-yl)benzamide] results in decreased expression of NR2C2 mRNA (PMID 27188386)
- [NOG protein co-treated with the compound co-treated with dorsomorphin co-treated with 4-(5-benzo(1,3)dioxol-5-yl-4-pyridin-2-yl-1H-imidazol-2-yl)benzamide] results in decreased expression of NRARP mRNA (PMID 27188386)
- [NOG protein co-treated with the compound co-treated with dorsomorphin co-treated with 4-(5-benzo(1,3)dioxol-5-yl-4-pyridin-2-yl-1H-imidazol-2-yl)benzamide] results in decreased expression of NRG1 mRNA (PMID 27188386)
- [NOG protein co-treated with the compound co-treated with dorsomorphin co-treated with 4-(5-benzo(1,3)dioxol-5-yl-4-pyridin-2-yl-1H-imidazol-2-yl)benzamide] results in decreased expression of NRG3 mRNA (PMID 27188386)
- [NOG protein co-treated with the compound co-treated with dorsomorphin co-treated with 4-(5-benzo(1,3)dioxol-5-yl-4-pyridin-2-yl-1H-imidazol-2-yl)benzamide] results in decreased expression of NRIP3 mRNA (PMID 27188386)
- [NOG protein co-treated with the compound co-treated with dorsomorphin co-treated with 4-(5-benzo(1,3)dioxol-5-yl-4-pyridin-2-yl-1H-imidazol-2-yl)benzamide] results in decreased expression of NRTN mRNA (PMID 27188386)

Compound: Phenylmercuric Acetate (MeSH D010662)
